EC 2.7.7.3: pantetheine-phosphate adenylyltransferase (BRENDA) (part 1 of 3)
Reaction: ATP + pantetheine 4'-phosphate = diphosphate + 3'-Dephospho-CoA
Class: Transferases > Transferring phosphorus-containing groups > Nucleotidyltransferases
Synonyms: 3'-dephospho-CoA pyrophosphorylase, 4'-phosphopantetheine adenylyltransferase, 4-phosphopantetheine adenylyltransferase, dephospho-CoA pyrophosphorylase, dephospho-coenzyme A pyrophosphorylase, Enterococcus faecalis PPAT, More, pantetheine phosphate adenylyltransferase, phosphopantetheine adenylyltransferase, PPAT
BRENDA pathways: coenzyme A metabolism
KEGG pathways: Pantothenate and CoA biosynthesis
MetaCyc pathways: coenzyme A biosynthesis I (bacteria); coenzyme A biosynthesis II (eukaryotic); coenzyme A biosynthesis III (archaea)

Protein in Escherichia coli: studied in [Zhao 2003, Geerlof 1999, Takahashi 2004, Miller 2007]; coaD (P0A6I6) [Izard 2003, Izard 2002, Wang 2020, Moreau 2018, Skepper 2018]; coaD (P0A6I6) (MG1655, gene coaD) [de Jonge 2013]
Natural substrates and products in Escherichia coli: ATP + pantetheine 4'-phosphate <=> diphosphate + 3'-dephospho-CoA (rate-limiting penultimate step in coenzyme A biosynthesis) [Takahashi 2004]; phosphopantetheine + Mg-ATP <=> dephospho-CoA + diphosphate (essential hexameric enzyme that catalyzes the penultimate step in coenzyme A biosynthesis) [Miller 2007]; phosphopantetheine + MgATP2- + 4 H+ -> dephospho-CoA + diphosphate + Mg2+ (coenzyme A (CoA) biosynthesis) [Miller 2007]; ATP + pantetheine 4'-phosphate <=> diphosphate + 3'-dephospho-CoA [de Jonge 2013]
Substrates and products in Escherichia coli: ATP + pantetheine 4'-phosphate <=> diphosphate + 3'-dephospho-CoA [Zhao 2003, Izard 2003, Izard 2002, Geerlof 1999, Takahashi 2004]; ATP + pantetheine 4'-phosphate -> diphosphate + 3'-dephospho-CoA [Miller 2007]; phosphopantetheine + Mg-ATP <=> dephospho-CoA + diphosphate [Miller 2007]
Inhibitors (-) in Escherichia coli: PTX040334 (IC50: 0.03 mM) [Zhao 2003]; PTX042695 (IC50: 0.000006 mM) [Zhao 2003]; CoA [Miller 2007]; dephospho-CoA [Miller 2007]; diphosphate [Miller 2007]; no inhibition is observed with AMPCPP, ATP-gamma-S, ADPPNP, or ADP at concentrations up to 1 mM and although no inhibition is observed with acetyl-CoA, desulfo-CoA, and palmitoyl-CoA at concentrations up to 500 mM [Miller 2007]; phosphopantetheine [Miller 2007]; 2'-[(1S,2S)-2-[(3,4-dichlorobenzyl)carbamoyl]cyclohexyl]-6'-ethyl-4-hydroxy-6-oxo-1,6-dihydro-2,4'-bipyrimidine-5-carboxamide [de Jonge 2013]; 2-[(2-[(1S,2S)-2-[(3,4-dichlorobenzyl)carbamoyl]cyclohexyl]-6-ethylpyrimidin-4-yl)sulfanyl]-1H-imidazole-5-carboxylic acid [de Jonge 2013]; 3-[3-(2-[(1S,2S)-2-[(3,4-dichlorobenzyl)carbamoyl]cyclohexyl]-6-ethylpyrimidin-4-yl)-1,2,4-oxadiazol-5-yl]propanoic acid [de Jonge 2013]; compound library screening, the potency of the series is optimized using structure-based design, resulting in inhibition of cell growth of Gram-positive species. Levels of inhibitory activity of compounds against Escherichia coli PPAT are measured in the reverse direction, MIC values, overview [de Jonge 2013]; 3DQSAR and molecular dynamic simulations to reveal the structural determinants of inhibitors with scaffolds triazolopyrimidinone, triazolopyrimidine and azabenzimidazole [Wang 2020]; (2S)-2-(3-chlorophenyl)-2-[(5-methyl-7-oxo-4,7-dihydro[1,2,4]triazolo[1,5-a]pyrimidin-2-yl)amino]ethyl carbamate [Moreau 2018]; (3R)-3-(3-chlorophenyl)-3-[(5-methyl-4,7-dihydro[1,2,4]triazolo[1,5-a]pyrimidin-2-yl)amino]propanenitrile (lead compound as selective, small molecule inhibitor, displays modest cellular potency against the efflux-deficient Escherichia coli DeltatolC mutant strain) [Moreau 2018]; (3R)-3-(3-chlorophenyl)-3-[(5-methyl-7-oxo-4,7-dihydro[1,2,4]triazolo[1,5-a]pyrimidin-2-yl)amino]propanenitrile (lead compound as selective, small molecule inhibitor, displays modest cellular potency against the efflux-deficient Escherichia coli DeltatolC mutant strain) [Moreau 2018]; 2-[(1S)-2-(4-chlorophenyl)cyclopentyl]-1H-benzimidazol-4-ol [Moreau 2018]; 2-[1-(4-chlorophenyl)pyrrolidin-2-yl]-1H-benzimidazol-4-ol [Moreau 2018]; 2-[2-(4-chlorophenyl)ethyl]-1H-benzimidazol-4-ol [Moreau 2018]; 2-[[(1R)-1-(3-chlorophenyl)-3-hydroxypropyl]amino]-5-methyl[1,2,4]triazolo[1,5-a]pyrimidin-7(4H)-one [Moreau 2018]; 2-[[(1R)-1-(3-chlorophenyl)ethyl]amino]-5-ethyl[1,2,4]triazolo[1,5-a]pyrimidin-7(4H)-one [Moreau 2018]; 2-[[(1R)-1-(3-chlorophenyl)ethyl]amino]-5-methyl[1,2,4]triazolo[1,5-a]pyrimidin-7(4H)-one [Moreau 2018]
Inhibitors (-) in Escherichia coli: 2-[[(1S)-1-(3-chlorophenyl)-2-hydroxyethyl]amino]-5-methyl[1,2,4]triazolo[1,5-a]pyrimidin-7(4H)-one [Moreau 2018]; 3-(3-chlorophenyl)-3-[(5-methyl-7-oxo-4,7-dihydro[1,2,4]triazolo[1,5-a]pyrimidin-2-yl)amino]propanamide [Moreau 2018]; 3-(3-chlorophenyl)-3-[(5-methyl-7-oxo-4,7-dihydro[1,2,4]triazolo[1,5-a]pyrimidin-2-yl)amino]propanoic acid [Moreau 2018]; 3-[(2S)-2-(4-hydroxy-1H-benzimidazol-2-yl)cyclopentyl]benzoic acid [Moreau 2018]; 5-(4-hydroxy-1H-benzimidazol-2-yl)-1-methyl-6-phenylpiperidin-2-one [Moreau 2018]; N-[(1R)-1-(3-chlorophenyl)ethyl]-5-methyl-1H-imidazo[4,5-b]pyridin-2-amine [Moreau 2018]; N-[(1R)-1-(3-chlorophenyl)ethyl]-5-methyl[1,3]thiazolo[4,5-b]pyridin-2-amine [Moreau 2018]; N2-[(1R)-1-(3-chlorophenyl)ethyl]-5-methyl-4,7-dihydro[1,2,4]triazolo[1,5-a]pyrimidine-2,7-diamine [Moreau 2018]; (3R)-3-(3-chlorophenyl)-3-[(5-methyl-1H-imidazo[4,5-b]pyridin-2-yl)amino]propanenitrile [Skepper 2018]; (3R)-3-(3-chlorophenyl)-3-[(7-[[2-(3,5-dimethyl-1H-pyrazol-4-yl)ethyl]amino]-5-methyl-1H-imidazo[4,5-b]pyridin-2-yl)amino]propanenitrile [Skepper 2018]; (3R)-3-([7-[(1-acetyl-2,3-dihydro-1H-indol-5-yl)amino]-5-methyl-1H-imidazo[4,5-b]pyridin-2-yl]amino)-3-(3-chlorophenyl)propanenitrile [Skepper 2018]; 1-[5-[(2-[[(1R)-1-(3-chlorophenyl)ethyl]amino]-5-methyl-1H-imidazo[4,5-b]pyridin-7-yl)amino]-2,3-dihydro-1H-indol-1-yl]ethan-1-one [Skepper 2018]; 3-[4-[(3-[(1R)-2-cyano-1-[(5-methyl-1H-imidazo[4,5-b]pyridin-2-yl)amino]ethyl]phenyl)methyl]-1-(methoxycarbonyl)piperidin-4-yl]propanoic acid [Skepper 2018]; methyl (R)-4-(3-(2-cyano-1-((5-methyl-1H-imidazo[4,5-b]pyridin-2-yl)amino)ethyl)benzyl)piperidine-1-carboxylate [Skepper 2018]; methyl 4-(2-cyanoethyl)-4-[(3-[(1R)-2-cyano-1-[(5-methyl-1H-imidazo[4,5-b]pyridin-2-yl)amino]ethyl]phenyl)methyl]piperidine-1-carboxylate [Skepper 2018]; methyl 4-(3-[(1R)-2-cyano-1-[(5-methyl-1H-imidazo[4,5-b]pyridin-2-yl)amino]ethyl]benzene-1-sulfonyl)piperidine-1-carboxylate [Skepper 2018]; methyl 4-[(3-[(1R)-2-cyano-1-[(5-methyl-1H-imidazo[4,5-b]pyridin-2-yl)amino]ethyl]phenyl)methyl]-4-(3-hydroxypropyl)piperidine-1-carboxylate [Skepper 2018]; methyl 4-[(3-[(1R)-2-cyano-1-[(5-methyl-1H-imidazo[4,5-b]pyridin-2-yl)amino]ethyl]phenyl)methyl]-4-[(Z)-(methoxyimino)methyl]piperidine-1-carboxylate [Skepper 2018]; methyl 4-[(3-[(1R)-2-cyano-1-[(5-methyl-1H-imidazo[4,5-b]pyridin-2-yl)amino]ethyl]phenyl)methyl]-4-[[(2-hydroxyethyl)amino]methyl]piperidine-1-carboxylate [Skepper 2018]; methyl 4-[(3-[(1R)-2-cyano-1-[(5-methyl-1H-imidazo[4,5-b]pyridin-2-yl)amino]ethyl]phenyl)sulfanyl]piperidine-1-carboxylate [Skepper 2018]
Ki in Escherichia coli: 0.0084 mM for phosphopantetheine (Substrate: dephospho-CoA, Cosubstrate: diphosphate (1.6 mM)) [Miller 2007]; 0.011 mM for CoA (Substrate: dephospho-CoA, Cosubstrate: diphosphate (1.6 mM)) [Miller 2007]; 0.014 mM for CoA (Substrate: phosphopantetheine, Cosubstrate: ATP (300 microM)) [Miller 2007]; 0.07 mM for CoA (Substrate: ATP, Cosubstrate: phosphopantetheine (300 microM)) [Miller 2007]; 0.117 mM for CoA (Substrate: Pyrophosphate, Cosubstrate: dephospho-CoA (300 microM)) [Miller 2007]; 0.12 mM for diphosphate (Substrate: ATP, Cosubstrate: phosphopantetheine (300 microM)) [Miller 2007]; 0.121 mM for dephospho-CoA (Substrate: phosphopantetheine, Cosubstrate: ATP (3.0 mM)) [Miller 2007]; 0.131 mM for phosphopantetheine (Substrate: diphosphate, Cosubstrate: dephospho-CoA (500 microM)) [Miller 2007]; 0.192 mM for dephospho-CoA (Substrate: ATP, Cosubstrate: phosphopantetheine (300 microM)) [Miller 2007]
IC50 in Escherichia coli: 0.000006 mM for PTX042695 (IC50: 0.000006 mM) [Zhao 2003]; 0.03 mM for PTX040334 (IC50: 0.03 mM) [Zhao 2003]; 0.00011 mM for 2'-[(1S,2S)-2-[(3,4-dichlorobenzyl)carbamoyl]cyclohexyl]-6'-ethyl-4-hydroxy-6-oxo-1,6-dihydro-2,4'-bipyrimidine-5-carboxamide (pH 7.0, 22°C, recombinant enzyme) [de Jonge 2013]; 0.00033 mM for 3-[3-(2-[(1S,2S)-2-[(3,4-dichlorobenzyl)carbamoyl]cyclohexyl]-6-ethylpyrimidin-4-yl)-1,2,4-oxadiazol-5-yl]propanoic acid (pH 7.0, 22°C, recombinant enzyme) [de Jonge 2013]; 0.0048 mM for 2-[(2-[(1S,2S)-2-[(3,4-dichlorobenzyl)carbamoyl]cyclohexyl]-6-ethylpyrimidin-4-yl)sulfanyl]-1H-imidazole-5-carboxylic acid (pH 7.0, 22°C, recombinant enzyme) [de Jonge 2013]; 0.000037 mM for (3R)-3-(3-chlorophenyl)-3-[(5-methyl-7-oxo-4,7-dihydro[1,2,4]triazolo[1,5-a]pyrimidin-2-yl)amino]propanenitrile (pH not specified in the publication, temperature not specified in the publication) [Moreau 2018]; 0.000051 mM for 2-[(1S)-2-(4-chlorophenyl)cyclopentyl]-1H-benzimidazol-4-ol (pH not specified in the publication, temperature not specified in the publication) [Moreau 2018]; 0.000051 mM for 3-[(2S)-2-(4-hydroxy-1H-benzimidazol-2-yl)cyclopentyl]benzoic acid (pH not specified in the publication, temperature not specified in the publication) [Moreau 2018]; 0.000056 mM for (3R)-3-(3-chlorophenyl)-3-[(5-methyl-4,7-dihydro[1,2,4]triazolo[1,5-a]pyrimidin-2-yl)amino]propanenitrile (pH not specified in the publication, temperature not specified in the publication) [Moreau 2018]; 0.000091 mM for 2-[1-(4-chlorophenyl)pyrrolidin-2-yl]-1H-benzimidazol-4-ol (pH not specified in the publication, temperature not specified in the publication) [Moreau 2018]; 0.00019 mM for N-[(1R)-1-(3-chlorophenyl)ethyl]-5-methyl-1H-imidazo[4,5-b]pyridin-2-amine (pH not specified in the publication, temperature not specified in the publication) [Moreau 2018]; 0.0002 mM for 3-(3-chlorophenyl)-3-[(5-methyl-7-oxo-4,7-dihydro[1,2,4]triazolo[1,5-a]pyrimidin-2-yl)amino]propanoic acid (pH not specified in the publication, temperature not specified in the publication) [Moreau 2018]; 0.00024 mM for 2-[[(1R)-1-(3-chlorophenyl)-3-hydroxypropyl]amino]-5-methyl[1,2,4]triazolo[1,5-a]pyrimidin-7(4H)-one (pH not specified in the publication, temperature not specified in the publication) [Moreau 2018]; 0.00025 mM for (2S)-2-(3-chlorophenyl)-2-[(5-methyl-7-oxo-4,7-dihydro[1,2,4]triazolo[1,5-a]pyrimidin-2-yl)amino]ethyl carbamate (pH not specified in the publication, temperature not specified in the publication) [Moreau 2018]
IC50 in Escherichia coli: 0.00025 mM for 2-[2-(4-chlorophenyl)ethyl]-1H-benzimidazol-4-ol (pH not specified in the publication, temperature not specified in the publication) [Moreau 2018]; 0.00025 mM for 2-[[(1R)-1-(3-chlorophenyl)ethyl]amino]-5-methyl[1,2,4]triazolo[1,5-a]pyrimidin-7(4H)-one (pH not specified in the publication, temperature not specified in the publication) [Moreau 2018]; 0.00032 mM for 5-(4-hydroxy-1H-benzimidazol-2-yl)-1-methyl-6-phenylpiperidin-2-one (pH not specified in the publication, temperature not specified in the publication) [Moreau 2018]; 0.00041 mM for N-[(1R)-1-(3-chlorophenyl)ethyl]-5-methyl[1,3]thiazolo[4,5-b]pyridin-2-amine (pH not specified in the publication, temperature not specified in the publication) [Moreau 2018]; 0.00041 mM for N2-[(1R)-1-(3-chlorophenyl)ethyl]-5-methyl-4,7-dihydro[1,2,4]triazolo[1,5-a]pyrimidine-2,7-diamine (pH not specified in the publication, temperature not specified in the publication) [Moreau 2018]; 0.00045 mM for 3-(3-chlorophenyl)-3-[(5-methyl-7-oxo-4,7-dihydro[1,2,4]triazolo[1,5-a]pyrimidin-2-yl)amino]propanamide (pH not specified in the publication, temperature not specified in the publication) [Moreau 2018]; 0.00055 mM for 2-[[(1S)-1-(3-chlorophenyl)-2-hydroxyethyl]amino]-5-methyl[1,2,4]triazolo[1,5-a]pyrimidin-7(4H)-one (pH not specified in the publication, temperature not specified in the publication) [Moreau 2018]; 0.0009 mM for 2-[[(1R)-1-(3-chlorophenyl)ethyl]amino]-5-ethyl[1,2,4]triazolo[1,5-a]pyrimidin-7(4H)-one (pH not specified in the publication, temperature not specified in the publication) [Moreau 2018]; 0.0000032 mM for 3-[4-[(3-[(1R)-2-cyano-1-[(5-methyl-1H-imidazo[4,5-b]pyridin-2-yl)amino]ethyl]phenyl)methyl]-1-(methoxycarbonyl)piperidin-4-yl]propanoic acid (pH 7.5, temperature not specified in the publication) [Skepper 2018]; 0.000004 mM for (3R)-3-([7-[(1-acetyl-2,3-dihydro-1H-indol-5-yl)amino]-5-methyl-1H-imidazo[4,5-b]pyridin-2-yl]amino)-3-(3-chlorophenyl)propanenitrile (pH 7.5, temperature not specified in the publication) [Skepper 2018]; 0.0000049 mM for methyl 4-[(3-[(1R)-2-cyano-1-[(5-methyl-1H-imidazo[4,5-b]pyridin-2-yl)amino]ethyl]phenyl)methyl]-4-[(Z)-(methoxyimino)methyl]piperidine-1-carboxylate (pH 7.5, temperature not specified in the publication) [Skepper 2018]; 0.0000051 mM for methyl 4-(2-cyanoethyl)-4-[(3-[(1R)-2-cyano-1-[(5-methyl-1H-imidazo[4,5-b]pyridin-2-yl)amino]ethyl]phenyl)methyl]piperidine-1-carboxylate (pH 7.5, temperature not specified in the publication) [Skepper 2018]
IC50 in Escherichia coli: 0.0000054 mM for (3R)-3-(3-chlorophenyl)-3-[(7-[[2-(3,5-dimethyl-1H-pyrazol-4-yl)ethyl]amino]-5-methyl-1H-imidazo[4,5-b]pyridin-2-yl)amino]propanenitrile (pH 7.5, temperature not specified in the publication) [Skepper 2018]; 0.0000075 mM for methyl 4-[(3-[(1R)-2-cyano-1-[(5-methyl-1H-imidazo[4,5-b]pyridin-2-yl)amino]ethyl]phenyl)methyl]-4-[[(2-hydroxyethyl)amino]methyl]piperidine-1-carboxylate (pH 7.5, temperature not specified in the publication) [Skepper 2018]; 0.0000078 mM for 1-[5-[(2-[[(1R)-1-(3-chlorophenyl)ethyl]amino]-5-methyl-1H-imidazo[4,5-b]pyridin-7-yl)amino]-2,3-dihydro-1H-indol-1-yl]ethan-1-one (pH 7.5, temperature not specified in the publication) [Skepper 2018]; 0.0000082 mM for methyl 4-[(3-[(1R)-2-cyano-1-[(5-methyl-1H-imidazo[4,5-b]pyridin-2-yl)amino]ethyl]phenyl)sulfanyl]piperidine-1-carboxylate (pH 7.5, temperature not specified in the publication) [Skepper 2018]; 0.0000088 mM for methyl 4-[(3-[(1R)-2-cyano-1-[(5-methyl-1H-imidazo[4,5-b]pyridin-2-yl)amino]ethyl]phenyl)methyl]-4-(3-hydroxypropyl)piperidine-1-carboxylate (pH 7.5, temperature not specified in the publication) [Skepper 2018]; 0.0000093 mM for methyl (R)-4-(3-(2-cyano-1-((5-methyl-1H-imidazo[4,5-b]pyridin-2-yl)amino)ethyl)benzyl)piperidine-1-carboxylate (pH 7.5, temperature not specified in the publication) [Skepper 2018]; 0.0000093 mM for methyl 4-(3-[(1R)-2-cyano-1-[(5-methyl-1H-imidazo[4,5-b]pyridin-2-yl)amino]ethyl]benzene-1-sulfonyl)piperidine-1-carboxylate (pH 7.5, temperature not specified in the publication) [Skepper 2018]; 0.000056 mM for (3R)-3-(3-chlorophenyl)-3-[(5-methyl-1H-imidazo[4,5-b]pyridin-2-yl)amino]propanenitrile (pH 7.5, temperature not specified in the publication) [Skepper 2018]
KM in Escherichia coli: 0.007 mM for 3'-dephospho-CoA [Izard 2002]; 0.022 mM for diphosphate [Izard 2002]; 0.007 mM for 3'-dephospho-CoA (25°C, pH 8) [Geerlof 1999]; 0.022 mM for diphosphate (25°C, pH 8) [Geerlof 1999]; 0.0047 mM for phosphopantetheine [Miller 2007]; 0.0047 mM for phosphopantetheine (forward reaction) [Miller 2007]; 0.017 mM for dephospho-CoA [Miller 2007]; 0.017 mM for dephospho-CoA (reverse reaction) [Miller 2007]; 0.22 mM for ATP [Miller 2007]; 0.22 mM for Mg-ATP (forward reaction) [Miller 2007]; 0.23 mM for diphosphate [Miller 2007]; 0.23 mM for diphosphate (reverse reaction) [Miller 2007]
kcat in Escherichia coli: 0.000917 s-1 for 3'-dephospho-CoA (25°C, pH 8) [Geerlof 1999]
Specific activity in Escherichia coli: 9.1 µmol/min/mg (recombinant enzyme) [Geerlof 1999]; 22.3 µmol/min/mg (wild-type enzyme) [Geerlof 1999]
Function in Escherichia coli: malfunction (enzyme inhibition causes growth suppression of the bacteria, e.g. Escherichia coli strain ARC534, phenotype of enzyme knockout mutant Escherichia coli strain W3110, overview) [de Jonge 2013]
Variants in Escherichia coli: R106A (pantothenate kinase (PanK) mutant) [Miller 2007]
Subunits in Escherichia coli: hexamer (crystallization studies) [Izard 2003]; hexamer (alpha6, 6 * 17800, SDS-PAGE) [Geerlof 1999]; hexamer (6 * 17800) [Takahashi 2004]; homohexamer (6*17800, the dyad axis of the hexamer divides the protein into two asymmetrical trimers) [Miller 2007]; homohexamer (taken from literature, 6*17800Da) [Miller 2007]
Molecular weight in Escherichia coli: 17800 Da (alpha6, 6 * 17800, SDS-PAGE) [Geerlof 1999]; 71000 Da (gel filtration) [Geerlof 1999]; 108000 Da (ultracentrifugation) [Geerlof 1999]; 17800 Da (6 * 17800) [Takahashi 2004]
pH optimum in Escherichia coli: 6.9 [Izard 2002, Geerlof 1999]; 7 (assay at) [de Jonge 2013]
Temperature optimum in Escherichia coli: 22 °C (assay at room temperature) [de Jonge 2013]
Crystal structure in Escherichia coli: co-crystallization with inhibitor PTX040334 in 5% DMSO, 22-32% polyethylene glycol 8000, 200 mM ammonium sulfate in 100 mM cacodylate buffer, pH 6-6.5 at 21°C [Zhao 2003]; co-crystallization with CoA, space group: I23, with a dimer in the asymmetric unit, a solvent content of 0.57 and a volume-to-protein mass ratio of 288 A3 Da-1 [Izard 2003]; co-crystallization with pantetheine 4'-phosphate or ATP, space group: I23, with a dimer in the asymmetric unit, a solvent content of 57% and a volume-to-protein mass ratio of 288 A3 Da-1 [Izard 2002]; at pH 5.0, 100 mM sodium acetate, pH 5.0, 1.1 M ammonium sulfate, 200 mM NaCl [Miller 2007]; in complex with inhibitors [Moreau 2018]
Cloning in Escherichia coli: overexpression in Escherichia coli JM101 [Geerlof 1999]; expression of His6-tagged and wild-type PPAT in Escherichia coli BL21(DE3) [Miller 2007]; gene coaD, recombinant overexpression in Escherichia coli strain BL21(DE3) [de Jonge 2013]
Purification in Escherichia coli: wild-type and recombinant enzyme to homogenity [Geerlof 1999]; copurification as hexamer with 0.5 equivalents of CoA tightly bound per PPAT monomer [Miller 2007]; recombinant enzyme PPAT from Escherichia coli strain BL21(DE3) to over 95% purity [de Jonge 2013]
Application in Escherichia coli: medicine (PPAT is a target for antibacterial drug discovery) [Miller 2007]
Names used in Escherichia coli: phosphopantetheine adenylyltransferase [Miller 2007]; PPAT [Miller 2007, de Jonge 2013]; 4-phosphopantetheine adenylyltransferase [de Jonge 2013]; CoaD [Moreau 2018]

Protein in Pseudomonas aeruginosa: coaD (Q9I6D1) (gene coaD) [Chatterjee 2016]; coaD (Q9I6D1) [Moreau 2018, Skepper 2018]; A0A0X1KGP2 [Mondal 2018]
Natural substrates and products in Pseudomonas aeruginosa: ATP + pantetheine 4'-phosphate <=> diphosphate + 3'-dephospho-CoA [Chatterjee 2016]
Metals and ions in Pseudomonas aeruginosa: Ca2+ (activates, 90% activity compared to Mg2+) [Chatterjee 2016]; Mg2+ (activates about 2.5fold, Mg2+ is essential for enzymatic activity of PPAT) [Chatterjee 2016]; Mn2+ (activates, 80% activity compared to Mg2+) [Chatterjee 2016]; Zn2+ (activates, 70% activity compared to Mg2+) [Chatterjee 2016]
Inhibitors (-) in Pseudomonas aeruginosa: acetyl-CoA (allosteric inhibitor) [Chatterjee 2016]; CoA (the enzyme is allosteric in nature and regulated by coenzyme A through feedback inhibition, PPAT forms a ternary complex with diphosphate and coenzyme A) [Chatterjee 2016]; EDTA [Chatterjee 2016]; transition of PPAT in Pseudomonas aeruginosa from substrate binding to inhibitory states is triggered by an arginine switch [Chatterjee 2016]; (3R)-3-(3-chlorophenyl)-3-[(5-methyl-4,7-dihydro[1,2,4]triazolo[1,5-a]pyrimidin-2-yl)amino]propanenitrile (lead compound as selective, small molecule inhibitor) [Moreau 2018]; (3R)-3-(3-chlorophenyl)-3-[(5-methyl-7-oxo-4,7-dihydro[1,2,4]triazolo[1,5-a]pyrimidin-2-yl)amino]propanenitrile (lead compound as selective, small molecule inhibitor) [Moreau 2018]; (3R)-3-(3-chlorophenyl)-3-[(5-methyl-1H-imidazo[4,5-b]pyridin-2-yl)amino]propanenitrile [Skepper 2018]; (3R)-3-(3-chlorophenyl)-3-[(7-[[2-(3,5-dimethyl-1H-pyrazol-4-yl)ethyl]amino]-5-methyl-1H-imidazo[4,5-b]pyridin-2-yl)amino]propanenitrile [Skepper 2018]; (3R)-3-([7-[(1-acetyl-2,3-dihydro-1H-indol-5-yl)amino]-5-methyl-1H-imidazo[4,5-b]pyridin-2-yl]amino)-3-(3-chlorophenyl)propanenitrile [Skepper 2018]; 1-[5-[(2-[[(1R)-1-(3-chlorophenyl)ethyl]amino]-5-methyl-1H-imidazo[4,5-b]pyridin-7-yl)amino]-2,3-dihydro-1H-indol-1-yl]ethan-1-one [Skepper 2018]; 3-[4-[(3-[(1R)-2-cyano-1-[(5-methyl-1H-imidazo[4,5-b]pyridin-2-yl)amino]ethyl]phenyl)methyl]-1-(methoxycarbonyl)piperidin-4-yl]propanoic acid [Skepper 2018]; methyl (R)-4-(3-(2-cyano-1-((5-methyl-1H-imidazo[4,5-b]pyridin-2-yl)amino)ethyl)benzyl)piperidine-1-carboxylate [Skepper 2018]; methyl 4-(2-cyanoethyl)-4-[(3-[(1R)-2-cyano-1-[(5-methyl-1H-imidazo[4,5-b]pyridin-2-yl)amino]ethyl]phenyl)methyl]piperidine-1-carboxylate [Skepper 2018]; methyl 4-(3-[(1R)-2-cyano-1-[(5-methyl-1H-imidazo[4,5-b]pyridin-2-yl)amino]ethyl]benzene-1-sulfonyl)piperidine-1-carboxylate [Skepper 2018]; methyl 4-[(3-[(1R)-2-cyano-1-[(5-methyl-1H-imidazo[4,5-b]pyridin-2-yl)amino]ethyl]phenyl)methyl]-4-(3-hydroxypropyl)piperidine-1-carboxylate [Skepper 2018]; methyl 4-[(3-[(1R)-2-cyano-1-[(5-methyl-1H-imidazo[4,5-b]pyridin-2-yl)amino]ethyl]phenyl)methyl]-4-[(Z)-(methoxyimino)methyl]piperidine-1-carboxylate [Skepper 2018]; methyl 4-[(3-[(1R)-2-cyano-1-[(5-methyl-1H-imidazo[4,5-b]pyridin-2-yl)amino]ethyl]phenyl)methyl]-4-[[(2-hydroxyethyl)amino]methyl]piperidine-1-carboxylate [Skepper 2018]; methyl 4-[(3-[(1R)-2-cyano-1-[(5-methyl-1H-imidazo[4,5-b]pyridin-2-yl)amino]ethyl]phenyl)sulfanyl]piperidine-1-carboxylate [Skepper 2018]
Inhibitors (-) in Pseudomonas aeruginosa: acetyl-CoA [Mondal 2018]
Ki in Pseudomonas aeruginosa: 0.0084 mM for acetyl-CoA (pH 7.0, 5°C, recombinant enzyme) [Chatterjee 2016]
IC50 in Pseudomonas aeruginosa: 0.000049 mM for (3R)-3-(3-chlorophenyl)-3-[(5-methyl-7-oxo-4,7-dihydro[1,2,4]triazolo[1,5-a]pyrimidin-2-yl)amino]propanenitrile (pH not specified in the publication, temperature not specified in the publication) [Moreau 2018]; 0.000064 mM for (3R)-3-(3-chlorophenyl)-3-[(5-methyl-4,7-dihydro[1,2,4]triazolo[1,5-a]pyrimidin-2-yl)amino]propanenitrile (pH not specified in the publication, temperature not specified in the publication) [Moreau 2018]; 0.0000011 mM for (3R)-3-(3-chlorophenyl)-3-[(7-[[2-(3,5-dimethyl-1H-pyrazol-4-yl)ethyl]amino]-5-methyl-1H-imidazo[4,5-b]pyridin-2-yl)amino]propanenitrile (pH 7.5, temperature not specified in the publication) [Skepper 2018]; 0.0000012 mM for 1-[5-[(2-[[(1R)-1-(3-chlorophenyl)ethyl]amino]-5-methyl-1H-imidazo[4,5-b]pyridin-7-yl)amino]-2,3-dihydro-1H-indol-1-yl]ethan-1-one (pH 7.5, temperature not specified in the publication) [Skepper 2018]; 0.0000024 mM for methyl 4-(3-[(1R)-2-cyano-1-[(5-methyl-1H-imidazo[4,5-b]pyridin-2-yl)amino]ethyl]benzene-1-sulfonyl)piperidine-1-carboxylate (pH 7.5, temperature not specified in the publication) [Skepper 2018]; 0.0000025 mM for methyl (R)-4-(3-(2-cyano-1-((5-methyl-1H-imidazo[4,5-b]pyridin-2-yl)amino)ethyl)benzyl)piperidine-1-carboxylate (pH 7.5, temperature not specified in the publication) [Skepper 2018]; 0.0000027 mM for methyl 4-[(3-[(1R)-2-cyano-1-[(5-methyl-1H-imidazo[4,5-b]pyridin-2-yl)amino]ethyl]phenyl)sulfanyl]piperidine-1-carboxylate (pH 7.5, temperature not specified in the publication) [Skepper 2018]; 0.0000043 mM for (3R)-3-([7-[(1-acetyl-2,3-dihydro-1H-indol-5-yl)amino]-5-methyl-1H-imidazo[4,5-b]pyridin-2-yl]amino)-3-(3-chlorophenyl)propanenitrile (pH 7.5, temperature not specified in the publication) [Skepper 2018]; 0.0000081 mM for methyl 4-[(3-[(1R)-2-cyano-1-[(5-methyl-1H-imidazo[4,5-b]pyridin-2-yl)amino]ethyl]phenyl)methyl]-4-[(Z)-(methoxyimino)methyl]piperidine-1-carboxylate (pH 7.5, temperature not specified in the publication) [Skepper 2018]; 0.0000082 mM for 3-[4-[(3-[(1R)-2-cyano-1-[(5-methyl-1H-imidazo[4,5-b]pyridin-2-yl)amino]ethyl]phenyl)methyl]-1-(methoxycarbonyl)piperidin-4-yl]propanoic acid (pH 7.5, temperature not specified in the publication) [Skepper 2018]; 0.00001 mM for methyl 4-[(3-[(1R)-2-cyano-1-[(5-methyl-1H-imidazo[4,5-b]pyridin-2-yl)amino]ethyl]phenyl)methyl]-4-(3-hydroxypropyl)piperidine-1-carboxylate (pH 7.5, temperature not specified in the publication) [Skepper 2018]; 0.000013 mM for methyl 4-(2-cyanoethyl)-4-[(3-[(1R)-2-cyano-1-[(5-methyl-1H-imidazo[4,5-b]pyridin-2-yl)amino]ethyl]phenyl)methyl]piperidine-1-carboxylate (pH 7.5, temperature not specified in the publication) [Skepper 2018]
IC50 in Pseudomonas aeruginosa: 0.000024 mM for methyl 4-[(3-[(1R)-2-cyano-1-[(5-methyl-1H-imidazo[4,5-b]pyridin-2-yl)amino]ethyl]phenyl)methyl]-4-[[(2-hydroxyethyl)amino]methyl]piperidine-1-carboxylate (pH 7.5, temperature not specified in the publication) [Skepper 2018]; 0.000064 mM for (3R)-3-(3-chlorophenyl)-3-[(5-methyl-1H-imidazo[4,5-b]pyridin-2-yl)amino]propanenitrile (pH 7.5, temperature not specified in the publication) [Skepper 2018]
KM in Pseudomonas aeruginosa: the enzyme is allosteric in nature [Chatterjee 2016]; 0.191 mM for ATP (pH 7.0, 25°C, recombinant enzyme) [Chatterjee 2016]
Function in Pseudomonas aeruginosa: the enzyme is allosteric in nature and regulated by coenzyme A through feedback inhibition. Structure-function analysis, and analysis of catalytic, allosteric and inhibitory mechanisms involved in regulation of PPAT. Changes in side chains R90 and D94 are responsible for transition between catalytic and allosteric inhibitory states. Diphosphate binds in close vicinity of ATP and produces a 10 A flip in the adenine ring of coenzyme A moiety. Transition of PPAT in Pseudomonas aeruginosa from substrate binding to inhibitory states is triggered by an arginine switch [Chatterjee 2016]
Variants in Pseudomonas aeruginosa: R90A/D94A (in silico mutation, ligand acetyl-CoA fails to maintain its position inside the binding cavity) [Mondal 2018]
Subunits in Pseudomonas aeruginosa: the enzyme exists as monomer, dimer, and/or trimer depending on the pH value at pH 5.8-7.0, SDS-PAGE and gel filtration, overview [Chatterjee 2016]
pH optimum in Pseudomonas aeruginosa: 7 (assay at, forward and reverse reactions) [Chatterjee 2016]
Temperature optimum in Pseudomonas aeruginosa: 25 °C (assay at, forward and reverse reactions) [Chatterjee 2016]
Crystal structure in Pseudomonas aeruginosa: purified recombinant His-tagged enzyme in complex with diphosphate, substrate analogue AMPPNP, and inhibitors acetyl-CoA and CoA, sitting drop vapor diffusion method, mixing of 0.002 ml of protein in 25 mM HEPES, pH 7.0, 300 mM NaCl, and 2% glycerol, with 0.002 ml of well solution containing 17-19% PEG 4000, 0.1 M HEPES, pH 6.8-7.2, 200-350 mM Na-acetate, and 5-7% 2-propanol, 3-4 weeks, 42°C, method optimization, crystals are soaked in 0.1 mM ligand solution, X-ray diffraction structure determination and analysis at 2.2-2.5 A resolution [Chatterjee 2016]; structure of apo-PPAT. Residues R90 and D94 residues act like a gate near the binding cavity to accommodate and stabilize the incoming ligand [Mondal 2018]
Cloning in Pseudomonas aeruginosa: gene coaD, recombinant His-tagged enzyme expression in Escherichia coli strain BL21(DE3) [Chatterjee 2016]
Purification in Pseudomonas aeruginosa: recombinant His-tagged enzyme from Escherichia coli strain BL21(DE3) by nickel affinity chromatography, dialysis, and ultrafiltration [Chatterjee 2016]
Names used in Pseudomonas aeruginosa: phosphopantetheine adenylyltransferase [Chatterjee 2016, Mondal 2018]; PPAT [Chatterjee 2016, Mondal 2018]; CoaD [Moreau 2018, Mondal 2018]

References:
[Zhao 2003] Zhao, L.; Allanson, N.M.; Thomson, S.P.; Maclean, J.K.F.; Barker, J.J.; Primrose, W.U.; Tyler, P.D.; Lewendon, A. Inhibitors of phosphopantetheine adenylyltransferase (2003), Eur. J. Med. Chem., 38, 345-349.
[Izard 2003] Izard, T. A novel adenylate binding site confers phosphopantetheine adenylyltransferase interactions with coenzyme A (2003), J. Bacteriol., 185, 4074-4080.
[Izard 2002] Izard, T. The crystal structures of phosphopantetheine adenylyltransferase with bound substrates reveal the enzyme's catalytic mechanism (2002), J. Mol. Biol., 315, 487-495.
[Geerlof 1999] Geerlof, A.; Lewendon, A.; Shaw, W.V. Purification and characterization of phosphopantetheine adenylyltransferase from Escherichia coli (1999), J. Biol. Chem., 274, 27105-27111.
[Takahashi 2004] Takahashi, H.; Inagaki, E.; Fujimoto, Y.; Kuroishi, C.; Nodake, Y.; Nakamura, Y.; Arisaka, F.; Yutani, K.; Kuramitsu, S.; Yokoyama, S.; Yamamoto, M.; Miyano, M.; Tahirov, T.H. Structure and implications for the thermal stability of phosphopantetheine adenylyltransferase from Thermus thermophilus (2004), Acta Crystallogr. Sect. D, 60, 97-104.
[Miller 2007] Miller, J.R.; Ohren, J.; Sarver, R.W.; Mueller, W.T.; de Dreu, P.; Case, H.; Thanabal, V. Phosphopantetheine adenylyltransferase from Escherichia coli: Investigation of the kinetic mechanism and role in regulation of CoA biosynthesis (2007), J. Bacteriol., 189, 8196-8205.
[de Jonge 2013] de Jonge, B.L.; Walkup, G.K.; Lahiri, S.D.; Huynh, H.; Neckermann, G.; Utley, L.; Nash, T.J.; Brock, J.; San Martin, M.; Kutschke, A.; Johnstone, M.; Laganas, V.; Hajec, L.; Gu, R.F.; Ni, H.; Chen, B.; Hutchings, K.; Holt, E.; McKinney, D.; Gao, N.; Livchak, S.; Thresher, J. Discovery of inhibitors of 4-phosphopantetheine adenylyltransferase (PPAT) to validate PPAT as a target for antibacterial therapy (2013), Antimicrob. Agents Chemother., 57, 6005-6015.
[Chatterjee 2016] Chatterjee, R.; Mondal, A.; Basu, A.; Datta, S. Transition of phosphopantetheine adenylyltransferase from catalytic to allosteric state is characterized by ternary complex formation in Pseudomonas aeruginosa (2016), Biochim. Biophys. Acta, 1864, 773-786.
[Wang 2020] Wang, Y.; Feng, S.; Gao, H.; Wang, J. Computational investigations of gram-negative bacteria phosphopantetheine adenylyltransferase inhibitors using 3D-QSAR, molecular docking and molecular dynamic simulations (2020), J. Biomol. Struct. Dyn., 38, 1435-1447 .
[Moreau 2018] Moreau, R.J.; Skepper, C.K.; Appleton, B.A.; Blechschmidt, A.; Balibar, C.J.; Benton, B.M.; Drumm, J.E.; Feng, B.Y.; Geng, M.; Li, C.; Lindvall, M.K.; Lingel, A.; Lu, Y.; Mamo, M.; Mergo, W.; Polyakov, V.; Smith, T.M.; Takeoka, K.; Uehara, K.; Wang, L.; Wei, J.R.; Weiss, A.H.; Xie, L.; Xu, W.; Zhang, Q.; de Vicente, J. Fragment-based drug discovery of inhibitors of phosphopantetheine adenylyltransferase from Gram-negative bacteria (2018), J. Med. Chem., 61, 3309-3324 .
[Skepper 2018] Skepper, C.K.; Moreau, R.J.; Appleton, B.A.; Benton, B.M.; Drumm, J.E.; Feng, B.Y.; Geng, M.; Hu, C.; Li, C.; Lingel, A.; Lu, Y.; Mamo, M.; Mergo, W.; Mostafavi, M.; Rath, C.M.; Steffek, M.; Takeoka, K.T.; Uehara, K.; Wang, L.; Wei, J.R.; Xie, L.; Xu, W.; Zhang, Q.; de Vicente, J. Discovery and optimization of phosphopantetheine adenylyltransferase inhibitors with Gram-negative antibacterial activity (2018), J. Med. Chem., 61, 3325-3349 .
[Mondal 2018] Mondal, A.; Chatterjee, R.; Datta, S. Umbrella sampling and X-ray crystallographic analysis unveil an Arg-Asp gate facilitating inhibitor binding inside phosphopantetheine adenylyltransferase allosteric cleft (2018), J. Phys. Chem. B, 122, 1551-1559 .